Homocysteine (part 1 of 2)
Homo sapiens, Comparative Toxicogenomics Database, MeSH D006710

Homocysteine results in increased expression of protein:
- ITPR1, MCU, PACS2, VDAC1 (PMID 33751715)
- BAX, NOS2 (PMID 16757814)
- CASP3 (PMID 19343037)
- CCL2 (PMID 11356643)
- CXCL8 (PMID 12964812)
- DDIT3 (PMID 27064126)
- HSPA5 (PMID 19960509)
- KEAP1 (PMID 22964297)
- MMP9 (PMID 16251475)
- MTHFR (PMID 18540024)
- VCAM1 (PMID 17586618)

Homocysteine results in decreased expression of protein:
- CAT, ERO1A, GSR, XBP1 (PMID 22964297)
- BCL2, NOS3 (PMID 16757814)
- BIRC2, BIRC3 (PMID 19343037)
- APOA1 (PMID 18540024)
- GPX1 (PMID 15734734)
- MFN2 (PMID 33751715)

Homocysteine results in increased expression of mRNA:
- DDIT3, HSPA5 (PMID 27064126)
- CASP3 (PMID 19343037)
- CCL2 (PMID 11356643)
- CCL5 (PMID 16225753)
- CXCL8 (PMID 12964812)
- NFE2L2 (PMID 22964297)
- NOX4 (PMID 20018284)
- PTGS2 (PMID 25888188)
- VCAM1 (PMID 17586618)

Homocysteine results in decreased expression of mRNA:
- CCN4, EPHB6, WNT5A (PMID 17320366)
- BIRC2, BIRC3 (PMID 19343037)
- APOA1 (PMID 18540024)
- CCNA1 (PMID 17698632)
- NOS3 (PMID 17357445)

Homocysteine results in increased phosphorylation of protein:
- MAPK1, MAPK3 (PMID 16251475)
- MAPK8, MAPK9 (PMID 25888188)
- EIF2S1 (PMID 22964297)
- MAPK14 (PMID 19767766)
- NCF1 (PMID 16845898)

Homocysteine results in increased activity of protein:
- ACHE (PMID 16375580)
- CASP3 (PMID 16715183)
- CASP7 (PMID 21237187)
- CASP9 (PMID 31885769)
- MMP9 (PMID 16251475)
- RELA (PMID 25888188)

Homocysteine affects the expression of mRNA:
- BAX, BCL2, CASP3, CASP8, TP53 (PMID 29250709)

Homocysteine affects the expression of protein:
- BAX, BCL2, CASP8, TP53 (PMID 29250709)
- EDN1 (PMID 16757814)

Homocysteine affects the localization of protein:
- BAX (PMID 31885769)
- NCF1 (PMID 16845898)

Homocysteine results in decreased activity of protein:
- DNMT1 (PMID 17698632)
- GPX1 (PMID 15734734)

Homocysteine results in decreased phosphorylation of protein:
- EIF2AK3, ERN1 (PMID 22964297)

Homocysteine results in increased degradation of protein:
- NFKBIA, NFKBIB (PMID 17586618)

Homocysteine affects the cleavage of protein:
- CASP3 (PMID 29250709)

Homocysteine results in decreased methylation of promoter:
- CCNA1 (PMID 17698632)

Homocysteine results in increased secretion of protein:
- CXCL8 (PMID 16715183)

Homocysteine binds to protein:
- MTR (PMID 17477549)

Homocysteine affects the localization of protein modified form:
- NFE2L2 (PMID 22964297)

Homocysteine results in increased methylation of promoter:
- NOS2 (PMID 17492134)

Homocysteine results in increased localization of protein:
- RELA (PMID 17586618)

Homocysteine results in increased expression of mRNA alternative form:
- XBP1 (PMID 19960509)

Homocysteine results in increased splicing of mRNA:
- XBP1 (PMID 27064126)

Interactions in context:
- [Arsenic results in increased expression of and results in increased activity of AHCY protein] which results in increased chemical synthesis of Homocysteine (PMID 18487201)
- Homocysteine inhibits the reaction [Simvastatin results in increased expression of APOA1 mRNA] (PMID 18540024)
- Homocysteine inhibits the reaction [Simvastatin results in increased expression of APOA1 protein] (PMID 18540024)
- BAX protein inhibits the reaction [Cystathionine inhibits the reaction [Homocysteine results in increased activity of CASP3 protein]] (PMID 31885769)
- BTSA1 compound inhibits the reaction [Cystathionine inhibits the reaction [Homocysteine affects the localization of BAX protein]] (PMID 31885769)
- Cystathionine inhibits the reaction [Homocysteine affects the localization of BAX protein] (PMID 31885769)
- Cystathionine inhibits the reaction [Homocysteine results in increased expression of and affects the localization of BAX protein] (PMID 31885769)
- Folic Acid affects the reaction [Homocysteine affects the expression of BAX mRNA] (PMID 29250709)
- Folic Acid affects the reaction [Homocysteine affects the expression of BAX protein] (PMID 29250709)
- Homocysteine results in increased expression of and affects the localization of BAX protein (PMID 31885769)
- Zeranol inhibits the reaction [Homocysteine results in increased expression of BAX protein] (PMID 16757814)
- Folic Acid affects the reaction [Homocysteine affects the expression of BCL2 mRNA] (PMID 29250709)
- Folic Acid affects the reaction [Homocysteine affects the expression of BCL2 protein] (PMID 29250709)
- Zeranol inhibits the reaction [Homocysteine results in decreased expression of BCL2 protein] (PMID 16757814)
- Simvastatin inhibits the reaction [Homocysteine results in decreased expression of BIRC2 mRNA] (PMID 19343037)
- Simvastatin inhibits the reaction [Homocysteine results in decreased expression of BIRC2 protein] (PMID 19343037)
- Simvastatin inhibits the reaction [Homocysteine results in decreased expression of BIRC3 mRNA] (PMID 19343037)
- Simvastatin inhibits the reaction [Homocysteine results in decreased expression of BIRC3 protein] (PMID 19343037)
- BTSA1 compound inhibits the reaction [Cystathionine inhibits the reaction [Homocysteine results in increased cleavage of CASP3 protein]] (PMID 31885769)
- Cystathionine inhibits the reaction [Homocysteine results in increased activity of and results in increased cleavage of CASP3 protein] (PMID 31885769)
- Folic Acid affects the reaction [Homocysteine affects the cleavage of CASP3 protein] (PMID 29250709)
- Folic Acid affects the reaction [Homocysteine affects the expression of CASP3 mRNA] (PMID 29250709)
- Homocysteine results in increased activity of and results in increased cleavage of CASP3 protein (PMID 31885769)
- mecobalamin inhibits the reaction [Homocysteine results in increased activity of CASP3 protein] (PMID 21237187)
- Simvastatin inhibits the reaction [Homocysteine results in increased activity of CASP3 protein] (PMID 19343037)
- mecobalamin inhibits the reaction [Homocysteine results in increased activity of CASP7 protein] (PMID 21237187)
- Folic Acid affects the reaction [Homocysteine affects the expression of CASP8 mRNA] (PMID 29250709)
- Folic Acid affects the reaction [Homocysteine affects the expression of CASP8 protein] (PMID 29250709)
- BTSA1 compound inhibits the reaction [Cystathionine inhibits the reaction [Homocysteine results in increased activity of CASP9 protein]] (PMID 31885769)
- Cystathionine inhibits the reaction [Homocysteine results in increased activity of CASP9 protein] (PMID 31885769)
- [CAT gene SNP results in increased susceptibility to [Air Pollutants results in increased abundance of Particulate Matter]] which results in increased abundance of Homocysteine (PMID 30477822)
- CAT protein results in decreased transport of Homocysteine (PMID 12631446)
- acetovanillone inhibits the reaction [Homocysteine results in increased expression of CCL2 mRNA] (PMID 16845898)
- Folic Acid inhibits the reaction [Homocysteine results in increased expression of CCL2 mRNA] (PMID 16845898)
- [Homocysteine results in increased expression of CCL2 protein] which results in increased phosphorylation of NFKBIA protein (PMID 11356643)
- [Homocysteine results in increased expression of CCL2 protein] which results in increased reduction of NFKBIA mRNA (PMID 11356643)
- [Homocysteine co-treated with Lipopolysaccharides] results in increased secretion of CCL5 protein (PMID 16225753)
- DNMT1 protein affects the reaction [Homocysteine results in decreased expression of CCNA1 mRNA] (PMID 17698632)
- Homocysteine inhibits the reaction [MECP2 protein binds to CCNA1 promoter] (PMID 17698632)
- Homocysteine promotes the reaction [H3-4 protein modified form binds to CCNA1 promoter] (PMID 17698632)
- Homocysteine promotes the reaction [H4C16 protein modified form binds to CCNA1 promoter] (PMID 17698632)
- [Tolcapone results in decreased activity of COMT protein] inhibits the reaction [Levodopa results in increased abundance of Homocysteine] (PMID 16758261)
- [Methionine deficiency co-treated with Homocysteine] affects the expression of COX5B protein (PMID 17116298)
- [Methionine deficiency co-treated with Homocysteine] affects the expression of CRK protein (PMID 17116298)
- [Adenosine co-treated with Homocysteine] inhibits the reaction [TNF protein results in increased expression of CXCL8 mRNA] (PMID 24224954)
- [Adenosine co-treated with Homocysteine] results in decreased expression of CXCL8 mRNA (PMID 24224954)
- Ascorbic Acid affects the reaction [Homocysteine results in increased secretion of CXCL8 protein] (PMID 16715183)
- Copper Sulfate promotes the reaction [Homocysteine results in increased expression of CXCL8 mRNA] (PMID 12964812)
- Vitamin E affects the reaction [Homocysteine results in increased secretion of CXCL8 protein] (PMID 16715183)
- [Levodopa co-treated with DDC] results in decreased abundance of Homocysteine (PMID 11445284)
- Glycine inhibits the reaction [Homocysteine results in increased expression of DDIT3 mRNA] (PMID 27064126)
- Glycine inhibits the reaction [Homocysteine results in increased expression of DDIT3 protein] (PMID 27064126)
- Homocysteine results in increased expression of and results in increased phosphorylation of DNM1L protein (PMID 33751715)
- xestospongin C inhibits the reaction [Homocysteine results in increased expression of and results in increased phosphorylation of DNM1L protein] (PMID 33751715)
- Zeranol inhibits the reaction [Homocysteine affects the expression of EDN1 protein] (PMID 16757814)
- [Methionine deficiency co-treated with Homocysteine] affects the expression of EXOSC4 protein (PMID 17116298)
- GH1 protein results in decreased abundance of Homocysteine (PMID 17311540, 17324600)
- [Methionine deficiency co-treated with Homocysteine] affects the expression of GSTM3 protein (PMID 17116298)
- [GSTP1 gene SNP results in increased susceptibility to [Air Pollutants results in increased abundance of Particulate Matter]] which results in increased abundance of Homocysteine (PMID 30477822)
- Glycine inhibits the reaction [Homocysteine results in increased expression of HSPA5 mRNA] (PMID 27064126)
- Homocysteine promotes the reaction [HSPA9 protein binds to ITPR1 protein] (PMID 33751715)
- Homocysteine promotes the reaction [HSPA9 protein binds to VDAC1 protein] (PMID 33751715)
- [1,2-bis(2-aminophenoxy)ethane N,N,N',N'-tetraacetic acid acetoxymethyl ester co-treated with Genistein] inhibits the reaction [Thapsigargin promotes the reaction [Homocysteine results in increased phosphorylation of MAPK1 protein]] (PMID 16251475)
- 1,2-bis(2-aminophenoxy)ethane N,N,N',N'-tetraacetic acid acetoxymethyl ester inhibits the reaction [Homocysteine results in increased phosphorylation of MAPK1 protein] (PMID 16251475)
- 2-(2-amino-3-methoxyphenyl)-4H-1-benzopyran-4-one inhibits the reaction [Homocysteine results in increased phosphorylation of MAPK1 protein] (PMID 16251475)
- Acetylcysteine inhibits the reaction [Homocysteine results in increased phosphorylation of MAPK1 protein] (PMID 16251475)
- Folic Acid inhibits the reaction [Homocysteine results in increased phosphorylation of MAPK1 protein] (PMID 16251475)
- fulvic acid inhibits the reaction [Homocysteine results in increased phosphorylation of MAPK1 protein] (PMID 25888188)
- Genistein inhibits the reaction [Homocysteine results in increased phosphorylation of MAPK1 protein] (PMID 16251475)
- Genistein inhibits the reaction [Thapsigargin promotes the reaction [Homocysteine results in increased phosphorylation of MAPK1 protein]] (PMID 16251475)
- Go 6976 inhibits the reaction [Homocysteine results in increased phosphorylation of MAPK1 protein] (PMID 16251475)
- Pertussis Toxin inhibits the reaction [Homocysteine results in increased phosphorylation of MAPK1 protein] (PMID 16251475)
- Phorbol 12,13-Dibutyrate inhibits the reaction [Homocysteine results in increased phosphorylation of MAPK1 protein] (PMID 16251475)
- Phorbol 12,13-Dibutyrate promotes the reaction [Homocysteine results in increased phosphorylation of MAPK1 protein] (PMID 16251475)
- Staurosporine inhibits the reaction [Homocysteine results in increased phosphorylation of MAPK1 protein] (PMID 16251475)
- Tetradecanoylphorbol Acetate promotes the reaction [Homocysteine results in increased phosphorylation of MAPK1 protein] (PMID 16251475)
- Thapsigargin promotes the reaction [Homocysteine results in increased phosphorylation of MAPK1 protein] (PMID 16251475)
- U 0126 inhibits the reaction [Homocysteine results in increased phosphorylation of MAPK1 protein] (PMID 16251475)
- Acetylcysteine inhibits the reaction [Homocysteine results in increased phosphorylation of MAPK14 protein] (PMID 19767766)
- Atorvastatin inhibits the reaction [Homocysteine results in increased phosphorylation of MAPK14 protein] (PMID 19767766, 20018284)
- diphenyleneiodonium inhibits the reaction [Homocysteine results in increased phosphorylation of MAPK14 protein] (PMID 19767766)
- NOX4 mutant form inhibits the reaction [Homocysteine results in increased phosphorylation of MAPK14 protein] (PMID 20018284)
- SB 203580 inhibits the reaction [Homocysteine results in increased phosphorylation of MAPK14 protein] (PMID 19767766)
- [1,2-bis(2-aminophenoxy)ethane N,N,N',N'-tetraacetic acid acetoxymethyl ester co-treated with Genistein] inhibits the reaction [Thapsigargin promotes the reaction [Homocysteine results in increased phosphorylation of MAPK3 protein]] (PMID 16251475)
- 1,2-bis(2-aminophenoxy)ethane N,N,N',N'-tetraacetic acid acetoxymethyl ester inhibits the reaction [Homocysteine results in increased phosphorylation of MAPK3 protein] (PMID 16251475)
- 2-(2-amino-3-methoxyphenyl)-4H-1-benzopyran-4-one inhibits the reaction [Homocysteine results in increased phosphorylation of MAPK3 protein] (PMID 16251475)
- Acetylcysteine inhibits the reaction [Homocysteine results in increased phosphorylation of MAPK3 protein] (PMID 16251475)
- Folic Acid inhibits the reaction [Homocysteine results in increased phosphorylation of MAPK3 protein] (PMID 16251475)
- fulvic acid inhibits the reaction [Homocysteine results in increased phosphorylation of MAPK3 protein] (PMID 25888188)
- Genistein inhibits the reaction [Homocysteine results in increased phosphorylation of MAPK3 protein] (PMID 16251475)
- Genistein inhibits the reaction [Thapsigargin promotes the reaction [Homocysteine results in increased phosphorylation of MAPK3 protein]] (PMID 16251475)
- Go 6976 inhibits the reaction [Homocysteine results in increased phosphorylation of MAPK3 protein] (PMID 16251475)
- Pertussis Toxin inhibits the reaction [Homocysteine results in increased phosphorylation of MAPK3 protein] (PMID 16251475)
- Phorbol 12,13-Dibutyrate inhibits the reaction [Homocysteine results in increased phosphorylation of MAPK3 protein] (PMID 16251475)
- Phorbol 12,13-Dibutyrate promotes the reaction [Homocysteine results in increased phosphorylation of MAPK3 protein] (PMID 16251475)
- Staurosporine inhibits the reaction [Homocysteine results in increased phosphorylation of MAPK3 protein] (PMID 16251475)
- Tetradecanoylphorbol Acetate promotes the reaction [Homocysteine results in increased phosphorylation of MAPK3 protein] (PMID 16251475)
- Thapsigargin promotes the reaction [Homocysteine results in increased phosphorylation of MAPK3 protein] (PMID 16251475)
- U 0126 inhibits the reaction [Homocysteine results in increased phosphorylation of MAPK3 protein] (PMID 16251475)
- fulvic acid inhibits the reaction [Homocysteine results in increased phosphorylation of MAPK8 protein] (PMID 25888188)
- fulvic acid inhibits the reaction [Homocysteine results in increased phosphorylation of MAPK9 protein] (PMID 25888188)
- 2-(2-amino-3-methoxyphenyl)-4H-1-benzopyran-4-one inhibits the reaction [Homocysteine results in increased activity of MMP9 protein] (PMID 16251475)
- 2-(2-amino-3-methoxyphenyl)-4H-1-benzopyran-4-one inhibits the reaction [Homocysteine results in increased expression of MMP9 protein] (PMID 16251475)
- Acetylcysteine inhibits the reaction [Homocysteine results in increased activity of MMP9 protein] (PMID 16251475)
- Acetylcysteine inhibits the reaction [Homocysteine results in increased expression of MMP9 protein] (PMID 16251475)
- Staurosporine inhibits the reaction [Homocysteine results in increased activity of MMP9 protein] (PMID 16251475)
- Staurosporine inhibits the reaction [Homocysteine results in increased expression of MMP9 protein] (PMID 16251475)
- Homocysteine inhibits the reaction [Simvastatin results in increased expression of MTHFR protein modified form] (PMID 18540024)
- MTHFR gene polymorphism results in increased abundance of Homocysteine (PMID 19646848)
- MTHFR protein affects the metabolism of Homocysteine (PMID 20547447)
- MTHFR protein mutant form results in increased abundance of Homocysteine (PMID 7647779)
- MTHFR protein SNP results in decreased methylation of Homocysteine (PMID 17387702)
- Simvastatin promotes the reaction [Homocysteine results in increased expression of MTHFR protein] (PMID 18540024)
- MTR gene polymorphism affects the metabolism of Homocysteine (PMID 20532609)
- Folic Acid inhibits the reaction [Homocysteine results in increased phosphorylation of NCF1 protein] (PMID 16845898)
- Homocysteine promotes the reaction [NCF1 protein results in increased abundance of Reactive Oxygen Species] (PMID 17586618)
- Homocysteine results in increased localization of and results in increased activity of NCF1 protein (PMID 17586618)
- benzyloxycarbonylleucyl-leucyl-leucine aldehyde inhibits the reaction [Homocysteine results in decreased phosphorylation of and results in decreased expression of NFE2L2 protein] (PMID 22964297)
- Homocysteine results in decreased phosphorylation of and results in decreased expression of NFE2L2 protein (PMID 22964297)
- acetovanillone inhibits the reaction [Homocysteine results in increased phosphorylation of and results in increased activity of NFKBIA protein] (PMID 16845898)
- [Adenosine co-treated with Homocysteine] affects the reaction [TNF protein results in increased phosphorylation of NFKBIA protein] (PMID 24224954)
- [Adenosine co-treated with Homocysteine] inhibits the reaction [TNF protein results in increased expression of NFKBIA mRNA] (PMID 24224954)
- [Adenosine co-treated with Homocysteine] results in decreased expression of NFKBIA mRNA (PMID 24224954)
- Folic Acid inhibits the reaction [Homocysteine results in increased phosphorylation of and results in increased activity of NFKBIA protein] (PMID 16845898)
- Homocysteine results in increased phosphorylation of and results in increased activity of NFKBIA protein (PMID 16845898)
- Clofibrate inhibits the reaction [Homocysteine results in increased methylation of NOS2 promoter] (PMID 17492134)
- [Homocysteine results in increased methylation of NOS2 promoter] which results in decreased expression of NOS2 mRNA (PMID 17492134, 17492134)
